# C1a-C1a:C1z+*-*+C2c:*-*; C1a-C1a:C1z+*-*+C2c:*-*; C1c-C2c:*-*:C1a+C1b+C1y-C1a+C1b+C2b; C1y-C2b:C1z-*:C1c+C1x-C2c+C1b; C1y-C2b:C1z-*:C1x+C1z-C1b+C2c; C1y-C2c:C1z+*-*+C1a:C1x+C2y-C1b+C2b; C1z-C1z:C1y+*-*+O2x:C1a+C1a+C1y-C1a+C1a+C1y; C1z-C2b:C1a+C1y-*+*:C1x+C1z-C1b+C2c; C1z-C2c:C1a+C1y+*-*+*+C1a:C1x+C1z-C1b+C2b; C1z-C2c:C2y-*:C1a+C1x+C1y-C1a+C1b+C2b; C2x-C1b:*-*:C1x+C2y-C1b+C2b; C2y-C2b:C1z-*:C1y+C2x-C2c+C1b; O1a-O2x:*-C1z:C1y-C1y
KEGG reaction class RC02709 (atom-type changes at the reaction centre, the different atoms and the matched atoms)

[Substrate-product pairs]
  (S)-2,3-Epoxysqualene / Parkeol

[Reactions]
  (S)-2,3-Epoxysqualene <=> Parkeol (R09907)
